# Metachromatic leukodystrophy
Organism: Homo sapiens
Source: UniProt keyword, keyword

Members (4):
1. ARSA, ARSB, PSAP, SUMF1